Caspase-2-TRAF2-RIP1 complex
Organism: Mus musculus
Source: CORUM 5.0

Subunits:
1. Casp2
2. Ralbp1
3. Traf2